Left side:
- all-trans-retinoate: CHEBI:35291; formula C20H27O2, charge -1; SMILES CC1=C(/C=C/C(C)=C/C=C/C(C)=C/C(=O)[O-])C(C)(C)CCC1
- reduced [NADPH--hemoprotein reductase]: GENERIC:11964; reactive part FMNH2 (CHEBI:57618)
- O2 [dioxygen]: CHEBI:15379; formula O2, charge 0; SMILES O=O
Right side:
- all-trans-4-hydroxyretinoate: CHEBI:134178; formula C20H27O3, charge -1; SMILES CC1=C(/C=C/C(C)=C/C=C/C(C)=C/C(=O)[O-])C(C)(C)CCC1O
- oxidized [NADPH--hemoprotein reductase]: GENERIC:11965; reactive part FMN (CHEBI:58210)
- H2O [water]: CHEBI:15377; formula H2O, charge 0; SMILES O
- H(+) [hydron]: CHEBI:15378; formula H, charge 1; SMILES [H+]
Reaction SMILES (left to right): CC1=C(/C=C/C(C)=C/C=C/C(C)=C/C(=O)[O-])C(C)(C)CCC1.CC1=C(C)C=C2C(=C1)NC1=C(NC(=O)NC1=O)N2C[C@H](O)[C@H](O)[C@H](O)COP(=O)([O-])[O-].O=O>>CC1=C(/C=C/C(C)=C/C=C/C(C)=C/C(=O)[O-])C(C)(C)CCC1O.CC1=C(C)C=C2C(=C1)/N=C1/C(=O)[N-]C(=O)N=C1N2C[C@H](O)[C@H](O)[C@H](O)COP(=O)([O-])[O-].[H]O[H].[H+]
Status: approved, chemically balanced.

Enzymes curated in Swiss-Prot (17 proteins, 6 organisms):
- Homo sapiens (Human): CYP3A4, Cytochrome P450 3A4 (P08684; physiological direction left-to-right; experimental; PMID:11093772); CYP2C8, Cytochrome P450 2C8 (P10632; physiological direction left-to-right; experimental; PMID:11093772); CYP3A5, Cytochrome P450 3A5 (P20815; physiological direction left-to-right; experimental; PMID:11093772); CYP3A7, Cytochrome P450 3A7 (P24462; physiological direction left-to-right; experimental; PMID:11093772); CYP2C18, Cytochrome P450 2C18 (P33260; physiological direction left-to-right; experimental; PMID:11093772); CYP26C1, Cytochrome P450 26C1 (Q6V0L0; physiological direction left-to-right; experimental; PMID:14532297); CYP2W1, Cytochrome P450 2W1 (Q8TAV3; physiological direction left-to-right; experimental; PMID:26936974); CYP2S1, Cytochrome P450 2S1 (Q96SQ9; physiological direction left-to-right; experimental; PMID:12711469); CYP26B1, Cytochrome P450 26B1 (Q9NR63; physiological direction left-to-right; experimental; PMID:10823918, PMID:22020119)
- Bos taurus (Bovine): CYP26B1, Cytochrome P450 26B1 (E1BHJ4; physiological direction left-to-right; by similarity)
- Danio rerio (Zebrafish) (Brachydanio rerio): cyp26b1, Cytochrome P450 26B1 (Q6EIG3; physiological direction left-to-right; by similarity)
- Mus musculus (Mouse): Cyp26c1, Cytochrome P450 26C1 (B2RXA7; physiological direction left-to-right; curator inference; PMID:12915310, PMID:15911617); Cyp2w1, Cytochrome P450 2W1 (E9Q816; physiological direction left-to-right; by similarity); Cyp26b1, Cytochrome P450 26B1 (Q811W2; physiological direction left-to-right; curator inference; PMID:15911617); Cyp2s1, Cytochrome P450 2S1 (Q9DBX6; physiological direction left-to-right; by similarity)
- Rattus norvegicus (Rat): Cyp26b1, Cytochrome P450 26B1 (G3V7X8; physiological direction left-to-right; by similarity)
- Xenopus tropicalis (Western clawed frog) (Silurana tropicalis): cyp26b1, Cytochrome P450 26B1 (Q08D50; physiological direction left-to-right; by similarity)

Literature: PMID:12711469, PMID:11093772, PMID:15911617, PMID:14532297, PMID:8939936

These participants make up RHEA:51984: all-trans-retinoate + reduced [NADPH--hemoprotein reductase] + O2 = all-trans-4-hydroxyretinoate + oxidized [NADPH--hemoprotein reductase] + H2O + H(+)
Gene Ontology function: GO:0016712 oxidoreductase activity, acting on paired donors, with incorporation or reduction of molecular oxygen, reduced flavin or flavoprotein as one donor, and incorporation of one atom of oxygen
Specific form of: an organic molecule + reduced [NADPH--hemoprotein reductase] + O2 = an alcohol + oxidized [NADPH--hemoprotein reductase] + H2O + H(+) (RHEA:17149)
General form of 1 reaction(s):
- all-trans-retinoate + reduced [NADPH--hemoprotein reductase] + O2 = all-trans-(4S)-hydroxyretinoate + oxidized [NADPH--hemoprotein reductase] + H2O + H(+) (RHEA:51492)
